An enzyme class
Reactions measured:
- Chondroitin 4-sulfate <-> n 4-Deoxy-beta-D-gluc-4-enuronosyl-(1,3)-N-acetyl-D-galactosamine 4-sulfate
- Chondroitin 6-sulfate <-> n 4-Deoxy-beta-D-gluc-4-enuronosyl-(1,3)-N-acetyl-D-galactosamine 6-sulfate
- Dermatan sulfate <-> n 4-Deoxy-beta-D-gluc-4-enuronosyl-(1,3)-N-acetyl-D-galactosamine 4-sulfate

EC 4.2.2.21, chondroitin-sulfate-ABC exolyase (SABIO-RK enzyme)
Other names: chondroitin-sulfate-ABC exolyase; chondroitinase (ambiguous); chondroitin ABC eliminase (ambiguous); chondroitinase ABC (ambiguous); chondroitin ABC lyase (ambiguous); chondroitin sulfate ABC lyase (ambiguous); ChS ABC lyase (ambiguous); chondroitin sulfate ABC exoeliminase; chondroitin sulfate ABC exolyase; ChS ABC lyase II
Class: Lyases > Carbon-oxygen lyases > Acting on polysaccharides